Enzyme: PAK3 (p21 (RAC1) activated kinase 3)
Species: Homo sapiens
Database: iPTMnet

Substrates (phosphorylation sites) (9):
- CALD1 (caldesmon 1): S714 (SIGNOR); S744 (SIGNOR); PMID 20858431
- MAP2K1 (mitogen-activated protein kinase kinase 1): S298 (neXtProt); PMID 12876277
- MAPK4 (mitogen-activated protein kinase 4): S186 (UniProt); PMID 18669648
- MAPK6 (mitogen-activated protein kinase 6): S189 (neXtProt); S189 (UniProt); PMID 21177870, 18669648
- MYO6 (myosin VI): T405 (HPRD); PMID 11517222, 20068231
- PAK3 (p21 (RAC1) activated kinase 3): S139 (HPRD); T421 (HPRD); PMID 11278486, 16204230
- RAF1 (Raf-1 proto-oncogene, serine/threonine kinase): S338 (HPRD); S338 (neXtProt); S339 (neXtProt); S338 (SIGNOR); S338 (UniProt); S339 (UniProt); PMID 10205168, 11733498, 9234708, 9823899, 15849194
- SYN1 (synapsin I): S605 (HPRD); PMID 12237306
- TNNI3 (troponin I3, cardiac type): S150 (SIGNOR); S150 (UniProt); PMID 12242269, 15769444
